ADP-L-glycero-beta-D-manno-heptose biosynthesis in Vibrio parahaemolyticus serotype O3:K6 (strain RIMD 2210633)

Class: Nucleotide-sugar biosynthesis

Sub-pathway: ADP-L-glycero-beta-D-manno-heptose from D-glycero-beta-D-manno-heptose 7-phosphate
Step 1 of 4: Bifunctional protein HldE, gene hldE (VP0424), UniProt Q87SJ9, EC 2.7.1.167, 2.7.7.70
  D-glycero-beta-D-manno-heptose 7-phosphate + ATP = D-glycero-beta-D-manno-heptose 1,7-bisphosphate + ADP + H(+) [RHEA:27473]
  D-glycero-beta-D-manno-heptose 1-phosphate + ATP + H(+) = ADP-D-glycero-beta-D-manno-heptose + diphosphate [RHEA:27465]
  Evidence for the pathway: by sequence model
Step 3 of 4: Bifunctional protein HldE, gene hldE (VP0424), UniProt Q87SJ9, EC 2.7.1.167, 2.7.7.70
  D-glycero-beta-D-manno-heptose 7-phosphate + ATP = D-glycero-beta-D-manno-heptose 1,7-bisphosphate + ADP + H(+) [RHEA:27473]
  D-glycero-beta-D-manno-heptose 1-phosphate + ATP + H(+) = ADP-D-glycero-beta-D-manno-heptose + diphosphate [RHEA:27465]
  Function: Catalyzes the phosphorylation of D-glycero-D-manno-heptose 7-phosphate at the C-1 position to selectively form D-glycero-beta-D-manno-heptose-1,7-bisphosphate.
  Function: Catalyzes the ADP transfer from ATP to D-glycero-beta-D-manno-heptose 1-phosphate, yielding ADP-D-glycero-beta-D-manno-heptose.
  Evidence for the pathway: by sequence model
Step 4 of 4: ADP-L-glycero-D-manno-heptose-6-epimerase, gene hldD (VP0214), UniProt Q87T56, EC 5.1.3.20
  ADP-D-glycero-beta-D-manno-heptose = ADP-L-glycero-beta-D-manno-heptose [RHEA:17577]
  Cofactors: NADP(+)
  Function: Catalyzes the interconversion between ADP-D-glycero-beta-D-manno-heptose and ADP-L-glycero-beta-D-manno-heptose via an epimerization at carbon 6 of the heptose.
  Evidence for the pathway: by sequence model
